GSH synthesis pathway and substrate availability as a rate-limiting factor
Optimizing Brain Biology Through Near-Infrared-Induced Mitochondrial Melatonin Synthesis: A Hypothesis Paper. Alexander Muacevic, et al. Cureus. 2026 Mar 16;18(3). PMC13082436, F2

(A) The GSH synthesis pathway: GSH is synthesized in two ATP-dependent steps. First, γ-GCL (also called γ-glutamylcysteine synthetase) conjugates glutamate and cysteine to form γ-glutamylcysteine: this is the rate-limiting enzymatic step. Second, GS adds glycine to complete the tripeptide. Melatonin upregulates γ-GCL expression, but enzyme activation can only increase GSH production if substrates are available. (B) Substrate limitations: While cysteine has traditionally been considered the primary rate-limiting substrate, tissue glycine concentrations are typically below the Km of GS, meaning glycine availability may also limit synthesis. Endogenous glycine production from serine via SHMT is insufficient to meet total metabolic demands. (C) Age-related deficiency: Circulating glycine and cysteine levels decline with age, correlating with decreased GSH levels. Clinical trials demonstrate that combined supplementation with glycine and NAC restores GSH in older adults, with the greatest responses in those with elevated baseline oxidative stress. (D) Implications for PBM: Variable responses to PBM may reflect substrate availability; individuals with adequate glycine and cysteine stores may respond robustly to NIR-induced melatonin synthesis, while substrate-depleted individuals show attenuated responses despite identical light parameters.GSH: glutathione; γ-GCL: γ-glutamylcysteine ligase; GS: glutathione synthetase; SHMT: serine hydroxymethyltransferase; NAC: N-acetylcysteine; PBM: photobiomodulation; NIR: near-infrared; Glu: glutamate; Cys: cysteine; Gly: glycine; ATP: adenosine triphosphateImage created by the Mercola graphic design team, located in Manila, Philippines, using Adobe Illustrator and Adobe Photoshop (San Jose, California, United States)
